Folate biosynthesis in Cricetulus griseus
Subsystem of iCHOv1_DG44, a genome-scale metabolic model of Cricetulus griseus. It holds 1 reaction.
The model file names no subsystems; reactions are grouped by the subsystem or pathway that their identifiers have in BiGG, VMH, KEGG or MetaCyc, so a group may be only a fragment of its pathway.

- 2-Amino-4-hydroxy-6-(erythro-1,2,3-trihydroxypropyl)dihydropteridine triphosphate + 3 H2O <-> Dihydroneopterin + 2 H+ + 3 Phosphate in the extracellular space. 2-Amino-4-hydroxy-6-(erythro-1,2,3-trihydroxypropyl) dihydropteridine triphosphate phosphohydrolase (alkaline optimum) Folate biosynthesis EC:3.1.3.1, no gene assigned. KEGG R04620; MetaNetX MNXR139295.